Organism: Homo sapiens
Source: CORUM
Cell line: HeLa cells
Purification: chromatography technology
Reference: PMID 33964204

Subunits (3):
- EMC2 (ER membrane protein complex subunit 2): ER membrane protein complex subunit 2
- WNK1 (WNK lysine deficient protein kinase 1): Serine/threonine-protein kinase WNK1
- EMC8 (ER membrane protein complex subunit 8): ER membrane protein complex subunit 8

Complex: EMC2-EMC8-WNK1 complex
Functions: endoplasmic reticulum organization
